lysine 5,6-aminomutase
Rhea reaction RHEA:21736

Enzyme classification: EC 5.4.3.3, lysine 5,6-aminomutase
Equation: (3S)-3,6-diaminohexanoate = (3S,5S)-3,5-diaminohexanoate
Left side:
- (3S)-3,6-diaminohexanoate [(3S)-3,6-diammoniohexanoate]: CHEBI:57434; formula C6H15N2O2, charge 1; SMILES [NH3+]CCC[C@H]([NH3+])CC(=O)[O-]
Right side:
- (3S,5S)-3,5-diaminohexanoate [(3S,5S)-3,5-diammoniohexanoate]: CHEBI:57436; formula C6H15N2O2, charge 1; SMILES C[C@H]([NH3+])C[C@H]([NH3+])CC(=O)[O-]
Reaction SMILES (left to right): [NH3+]CCC[C@H]([NH3+])CC(=O)[O-]>>C[C@H]([NH3+])C[C@H]([NH3+])CC(=O)[O-]
Status: approved, chemically balanced.
Gene Ontology function: GO:0047826 D-lysine 5,6-aminomutase activity
Cross-references: MetaCyc BETA-LYSINE-56-AMINOMUTASE-RXN; KEGG R03275

Enzymes curated in Swiss-Prot (4 proteins, 2 organisms):
- Acetoanaerobium sticklandii (strain ATCC 12662 / DSM 519 / JCM 1433 / CCUG 9281 / NCIMB 10654 / HF) (Clostridium sticklandii): kamE, Lysine 5,6-aminomutase beta subunit (E3PRJ4; experimental; PMID:11318641); kamD, Lysine 5,6-aminomutase alpha subunit (E3PRJ5; experimental; PMID:11318641)
- Fusobacterium nucleatum subsp. nucleatum (strain ATCC 25586 / DSM 15643 / BCRC 10681 / CIP 101130 / JCM 8532 / KCTC 2640 / LMG 13131 / VPI 4355): FN1863, Lysine 5,6-aminomutase alpha subunit (Q8RHX7; experimental; PMID:6811551); FN1862, Lysine 5,6-aminomutase beta subunit (Q8RHX8; experimental; PMID:6811551)

Literature: PMID:24562332, PMID:6811551, PMID:21939264
